Text mining of the figure suggests these Homo sapiens genes: CD163, CD151, TLR7, TLR3, MAVS, IRF3, TBK1, TYK2, SOCS3, SOCS1, STAT2, STAT3, IRAK4, IRF7, STAT1, IRF9, SRP14, RAC1, TNF, DDX6

Caption: Schematic diagram of the roles of non-coding RNAs (ncRNAs) in host response to PRRSV infection. The innate immune response serves as the first line of defence against viral infections, involving the activation of multiple antiviral signalling pathways and the activation and expression of antiviral factors. PRRSV infection can induce or suppress the expression of host ncRnas, which can, in turn, indirectly inhibit viral replication and proliferation by regulating relevant antiviral factors and affecting the expression of antiviral innate immune molecules. The target gene sites involved in regulating non-coding RNAs in the innate immune response signalling pathways are concentrated in the RLR signalling pathway, nf-κB signalling pathway, and JAK-STAT signalling pathway. IL-6: interleukin 6; SOCS1/3: suppressor of cytokine signalling 3; tnf-α: necrosis factor alpha; STAT1: signal transducer and activator of transcription 1; MYH9: myosin heavy chain 9; SRP14: signal recognition particle 14
Paper: Host combats porcine reproductive and respiratory syndrome virus infection at non-coding RNAs level. Zhi Qin, et al. Virulence. 2024 Oct 15;15(1). PMC11492689, F1
Pathway figure: Roles of non-coding RNAs (ncRNAs) in host response to PRRSV infection
